a cerotoyl-[acp domain within a fatty acid synthase] (cpd48656) in ModelSEED biochemistry

formula C40H76N3O9PR2S, charge 0; SMILES *[NH2+][C@@H](COP(=O)([O-])OCC(C)(C)[C@@H](O)C(=O)NCCC(=O)NCCSC(=O)CCCCCCCCCCCCCCCCCCCCCCCCC)C(*)=O

MetaCyc Cerotoyl-TYPE-I-FAS-ACPs

Consumed in:
- CoA + a cerotoyl-[acp domain within a fatty acid synthase] <=> cerotoyl-CoA + an [acyl carrier protein] domain within a fatty acid synthase (rxn57638)
- NADP + a cerotoyl-[acp domain within a fatty acid synthase] <=> NADPH + H+ + a (2E)-hexacos-2-enoyl-[acp domain within a fatty acid synthase] (rxn58000)